KRT2: innate immunity interactions
Curated in InnateDB. Organism: Homo sapiens.

ADRB2 interacts with KRT2 (physical association). coimmunoprecipitation, epithelial cell, embryonic kidney cell line, PMID 23798571; affinity chromatography technology, PMID 23798571
Complex of 103 interactors (physical association). anti bait coimmunoprecipitation, peripheral blood, PMID 22278372
EED interacts with KRT2 (physical association). anti bait coimmunoprecipitation, epithelial cell, prostate gland, PMID 24457600; affinity chromatography technology, PMID 24457600